N-acylsphingosine (Homo sapiens): relations recorded in Recon X
The pairs below are inferred automatically from reactions and complexes. Any citations are for those, not for the pair itself.

N-acylsphingosine is produced from D-glucosyl-N-acylsphingosine [PMID 11933202, 12667141, 15982918]; FAD [PMID 9188692]; N-acyl-beta-D-galactosylsphingosine [PMID 7601472]; N-acylsphinganine [PMID 8449895, 9188692, 10722759, 10880336, 11937514]; sphingomyelin d18:1(1+) [PMID 10823942].
N-acylsphingosine is used to produce D-glucosyl-N-acylsphingosine [PMID 8643456]; N-acyl-beta-D-galactosylsphingosine [PMID 423891, 9125199]; N-acylsphingosine 1-phosphate(2-) [PMID 11956206]; UDP(3-) [PMID 423891, 8643456, 9125199, 14662772, 15799713, 23290777]; diglyceride [PMID 14685263]; sphingomyelin d18:1(1+) [PMID 14685263]; sphingosine(1+) [PMID 8955159].
N-acylsphingosine reacts with 1,2-diacyl-sn-glycero-3-phosphocholine(1+) [PMID 14685263]; UDP-D-galactose(2-) [PMID 423891, 9125199]; UDP-D-glucose(2-) [PMID 8643456, 14662772, 15799713, 23290777].